A human signalling or metabolic network element (an asterisk marks a variant)

## Definition
C3 -- ((C3H2O+Bb),(C3b+Bb)) -> C3b -> (C3b+CFB) -- CFD -> (C3b+Bb) -> ((C3b+Bb)+CFP) -> ((C3b+Bb+C3b)+CFP)

## Steps
1. C3 is converted or moved to C3b (Complement component 3b) by ((C3H2O+Bb),(C3b+Bb)) ((Complement C3(H2O)+Complement factor Bb), (Complement component 3b+Complement factor Bb)).
2. C3b leads to (C3b+CFB) (Complement component 3b+CFB).
3. (C3b+CFB) is converted or moved to (C3b+Bb) (Complement component 3b+Complement factor Bb) by CFD.
4. (C3b+Bb) leads to ((C3b+Bb)+CFP) ((Complement component 3b+Complement factor Bb)+CFP).
5. ((C3b+Bb)+CFP) leads to ((C3b+Bb+C3b)+CFP) ((Complement component 3b+Complement factor Bb+Complement component 3b)+CFP).

## Metabolites
* Complement C3(H2O) (C22539)
* Complement component 3b (C22533)
* Complement factor Bb (C22540)

## Genes
* C3; complement C3 (GeneID 718)
* CFB; complement factor B (GeneID 629)
* CFD; complement factor D (GeneID 1675)
* CFP; complement factor properdin (GeneID 5199)

Name of this network: Alternative pathway of complement cascade, C3/5 convertase formation
KEGG network element N01494, Homo sapiens
Type: Reference

## Network maps
* Complement cascade (nt06513)

## Pathways
* Complement and coagulation cascades (hsa04610)

## References
* Merle NS et al. Complement System Part I - Molecular Mechanisms of Activation and Regulation. Front Immunol 6:262 (2015) doi:10.3389/fimmu.2015.00262
